A biochemical reaction

Equation
Isonocardicin C <=> Nocardicin C

Compounds
  Nocardicin C (C17351, C23H26N4O8)
  Isonocardicin C (C17352, C23H26N4O8)

Substrate-product pairs
  Nocardicin C / Isonocardicin C (RC00302)

Pathways
  Monobactam biosynthesis (map00261)
  Metabolic pathways (map01100)
  Biosynthesis of secondary metabolites (map01110)

Modules
  Nocardicin A biosynthesis, L-pHPG + arginine + serine => nocardicin A (M00736)

The reaction described above: nocardicin-C epimerase
KEGG reaction R10883

Enzymes
  nocardicin A epimerase (EC 5.1.1.14)

Orthologs
  nocardicin-A epimerase (nocJ, K19105)

Cross-references
  RHEA: 42135
